Relations of Homo sapiens MIR370 in Comparative Toxicogenomics Database, through Pathway Commons
Pathway Commons computed the links between genes from records about chemicals. Many just mean that two genes share a chemical or a treatment in the cited papers.

MIR370 has its expression controlled by CYP2A13 [PMID 26084420]; IL6 [PMID 17621267].
MIR370 is affected by 5-aza-2'-deoxycytidine; acrolein [PMID 24812010]; aflatoxin B1 [PMID 26084420]; cadmium dichloride [PMID 20145152, 34662668, 35183672]; ethanol [PMID 21878650]; hydrogen peroxide [PMID 26339600]; valproic acid [PMID 29154799].